ceramide degradation (generic)

Organisms with evidence: Arabidopsis thaliana, Oryza sativa, Oryza sativa
Source: PlantCyc 17.0

Steps:
1. a ceramide + H2O => a sphingoid base + a fatty acid (EC 3.5.1.23; RXN-11375)
   enzyme: ceramidase [Oryza sativa], encoded by Os01g43520; located in endoplasmic reticulum; evidence: PMID 18547394. Note: The rice ceramidase coding gene OsCDase was heterologously expressed in a yeast mutant lacking any ceramidase activity. In vitro assay was conducted using homogenates of the yeast transformants and ceramidase activity was detected with C12-NBD ceramide (N-12-[(7-nitro-2-1,3-benzoxadiazol-4-yl)aminoldodecanoyl]-D-erythro-sphingosine). The Km for the C12-NBD ceramide was 39.34 uM. The enzyme activity was enhanced by Mg2+, Ca2+, Mn2+ and Zn2+, but inhibited by Fe2+. The optimum pH was in the range of 5.7 to 6. It is noteworthy that, no enzyme activity was detected with any of the known predominant plant ceramides including phytoceramide, dihydroceramide and alpha-hydroxy-phytoceramide. Expression of the rice ceramidase in the yeast mutant increased the yeast endogenous phytoceramide (with fatty acid chain lengths of C26 and C28) level, indicating of a reverse ceramidase activity of the rice enzyme.
2. a sphingoid base + ATP => a sphingoid 1-phosphate + ADP + H+ (EC 2.7.1.91; RXN-11376)
   enzyme: sphingoid base kinase [Arabidopsis thaliana], encoded by AT4G21540
3. a sphingoid 1-phosphate => O-phosphoethanolamine + an aldehyde (RXN-11377)
   enzyme: sphingoid 1-phosphate lyase [Arabidopsis thaliana], encoded by AT1G27980; evidence: PMID 17635905. Note: The Arabidopsis gene AtDPL1 (At1G27980, encoding a dihydrosphingosine-1-phosphate lyase (DPL)) was heterologously expressed in yeast Dpl1p, a DPL knock out mutant. AtDPL1 was shown to restore free LCB and LCB-P levels in the mutant to those observed in wild type yeast, demonstrating an in vivo role of the AtDPL1. The enzyme activity of the heterologously expressed AtDPL1 was further assayed in vitro. In addition to dihydrosphingosine-1-phosphate, AtDPL1 also degraded a wide range of other LCB-Ps, including phytosphingosine phosphate, sphingosine phosphate, sphinga-4,8-dienine phosphate and 4-hydroxysphing-8-enine phosphate. The in planta role of AtDPL1 was investigated using an Arabidopsis AtDPL1 knockout mutant. Loss of function of DPL would result in an increased accumulation of LCB-Ps. As expected, 4-hydroxysphing-8-enine phosphate level was found significantly increased in the mutant.

Genes (3): Os01g43520, AT4G21540, AT1G27980

Identifier: PWY-6483
Pathway class: Ceramide and Sphingolipid Recycling and Degradation
Expected taxonomic range: Viridiplantae; Opisthokonta
References: PMID 20028469, 18547394, 17635905

Summary:
General Background Sphingolipids are ubiquitous cell components present in eukaryotes and bacteria. A sphingolipid molecule is typically composed of a long-chain base (LCB, also known as sphingoid base), an amide linked fatty acyl chain, and a polar head. Ceramides (without a polar head group), glycosylceramides, and glycosylinositolphosphoceramides (GIPCs) are the predominant plant sphingolipids. Sphingomyelin, with phosphocholine as the polar head group, is the major sphingolipid in animals. Yeast contains predominantly inositolphosphoceramides (reviewed in [PMID 20028469]. Some physiological roles of sphingolipids have been determined. Ceramides have been well known as inducers of programmed cell death in animal cells, and the same role was evidenced in plants (reviewed in [PMID 20028469]). In plants, GIPCs are involved in maintaining Golgi and ER integrity, in symbiosis, and function as GPI anchors for proteins (reviewed in [PMID 20028469]). Glycosylsphingolipids play roles in increasing plasma membrane stability, reducing ion permeability and pathogenesis. They were also implicated in chilling and freezing tolerance, as well as drought tolerance in plants (reviewed in [PMID 20028469]). Free LCBs (sphingoids) and phosphorylated LCBs (LCB-Ps, sphingoid 1-phosphates) were implicated as mediators of cellular responses. Like ceramides, LCBs were shown to promote programmed cell death in mammalian and plant cells. LCB-Ps were shown to be signaling intermediates in various cellular responses such as proliferation, differentiation, and cytoskeleton organization (reviewed in [PMID 20028469]). About This Pathway Ceramides are degraded by ceramidases. Ceramidases hydrolyze the N-acyl linkage between the long chain bases and the fatty acyl moieties. Ceramidases have been well characterized from human, yeast and a number of other organisms. The only characterized plant ceramidase is a rice ceramidase which however did not act with any of the predominant plant ceramides in vitro [PMID 18547394]. Expressing the rice ceramidase in a yeast mutant increased the yeast endogenous phytoceramide level, which indicated a reverse ceramidase activity of the rice enzyme. The in planta role of this plant ceramidase is unclear. Free long chain bases liberated from ceramides are further degraded into corresponding aldehydes and a phosphorylethanolamine via the intermediate long chain base 1-phosphates.
